Reaction: alpha-D-glucose (MNXM1105027) = Amylose (MNXM727744) + H2O (WATER)
Mass and charge balanced.
Compounds:
- alpha-D-glucose (MNXM1105027; chebi:17925), C6H12O6, charge 0, SMILES OC[C@H]1O[C@H](O)[C@H](O)[C@@H](O)[C@@H]1O
- Amylose (MNXM727744; seedM:cpd11735), C6H10O5*2, charge 0, SMILES [*]O[C@H]1O[C@H](CO)[C@@H]([*])[C@H](O)[C@H]1O
- H2O (WATER; mnx:WATER), H2O, charge 0, SMILES [H]O[H]

The same reaction in each source database:
- ModelSEED: H2O + Amylose = alpha-D-Glucose

Names: MALTODEXGLUCOSID-RXN; reac_485

Source identifiers: ModelSEED rxn30729
MetaNetX MNXR179377
